Relations of Homo sapiens ATP6V0A1 in Comparative Toxicogenomics Database, through Pathway Commons
This database curates links between chemicals and genes. Its gene-to-gene pairs are inferred by rule, often only because both genes are linked to the same chemical, so the cited papers may not show a direct effect.

ATP6V0A1 controls expression of MAP1LC3A [PMID 22982048].
ATP6V0A1 has its expression controlled by INS [PMID 28628672].
ATP6V0A1 is affected by 2-methylcholine [PMID 21179406]; 3-isobutyl-1-methyl-7H-xanthine [PMID 28628672]; 4,4'-sulfonyldiphenol [PMID 28628672]; CGP 52608 [PMID 28238834]; FR900359 [PMID 37730182]; Lactic Acid [PMID 30851411]; N(alpha)-methyl-L-tryptophan [PMID 31054353]; Yessotoxin [PMID 30679557]; acrolein [PMID 32699268]; aflatoxin B1 [PMID 27153756]; all-trans-retinoic acid [PMID 15498508]; alpha-pinene [PMID 32699268]; aristolochic acid A [PMID 33212167]; benzo[a]pyrene [PMID 27901495]; bisphenol A [PMID 25181051, 29275510, 34585602]; bisphenol F [PMID 28628672]; cadmium atom [PMID 35301059]; copper(II) sulfate [PMID 19549813]; cyclosporin A [PMID 20106945]; dexamethasone [PMID 28628672]; disodium selenite [PMID 18175754]; indometacin [PMID 28628672]; ivermectin [PMID 32959892]; lead(0) [PMID 28903495]; leflunomide [PMID 28988120].
ATP6V0A1 is affected by ozone [PMID 32699268]; paracetamol [PMID 21420995, 26690555]; phenobarbital [PMID 19159669]; rifampicin [PMID 31648047]; rotenone [PMID 31648047]; selenomethionine [PMID 17222674]; sulindac sulfide [PMID 16184548]; tamibarotene [PMID 15498508]; tamoxifen [PMID 15590111]; thapsigargin [PMID 29453283]; torkinib [PMID 30679557]; tunicamycin [PMID 22378314, 29453283]; urethane [PMID 28818685]; volatile organic compound [PMID 32699268].
ATP6V0A1 is in a complex with RORA.